A KEGG ortholog group

Pathways
* Virion - Bacteriophage lambda (map03258)

Functional classification
* KEGG Orthology (KO) > Brite Hierarchies > Viral protein families > Viral proteins
* Viral proteins > dsDNA viruses (phages) > Escherichia phage

This ortholog is Enterobacteria phage tape measure protein.
KEGG ortholog K26972
Symbol: H

References
* Xu J et al. Chaperone-protein interactions that mediate assembly of the bacteriophage lambda tail to the correct length. J Mol Biol 426:1004-18 (2014) PMID:23911548
